MNXR191730: reaction in the MetaNetX namespace

Reaction: 2 trichloromethyl(.) (MNXM1112470) + a reduced two electron carrier (MNXM36) = 2 chloroform (MNXM5083) + Acceptor (MNXM8975)
Not balanced or not checked.

The same reaction in each source database:
- MetaCyc RXN-8402: 2 trichloromethyl radical + a reduced two electron carrier = 2 chloroform + an oxidized electron carrier
- ModelSEED rxn46770: 2 trichloromethyl radical + Donor-H2 = 2 Chloroform + Acceptor
